Curated chemical-gene interactions, Comparative Toxicogenomics Database
Organism: Rattus norvegicus

The compound results in decreased expression of mRNA:
- Ccl2 (PMID 12846738)
- Pde5a (PMID 12466227)

The compound results in decreased activity of protein:
- Aldh2 (PMID 11142365)

Interactions in context:
- the compound inhibits the reaction [Tunicamycin inhibits the reaction [Tretinoin results in increased activity of ALPL protein]] (PMID 10567916)
- the compound inhibits the reaction [Acetaldehyde results in increased expression of COL1A1 mRNA] (PMID 17952619)
- the compound inhibits the reaction [Resveratrol results in increased expression of HMOX1 mRNA] (PMID 15965080)
- the compound inhibits the reaction [Acetaldehyde results in increased expression of IL6 mRNA] (PMID 17952619)
- the compound inhibits the reaction [Acetaldehyde results in increased activity of [NFKB1 protein binds to RELA protein]] (PMID 17952619)
- the compound inhibits the reaction [Acetaldehyde results in increased degradation of NFKBIA protein] (PMID 17952619)
- the compound inhibits the reaction [NRG1 protein results in increased transport of Glucose] (PMID 14711829)

Compound: Tosylphenylalanyl Chloromethyl Ketone (MeSH D014108)
